# ANKRD2
Organism: Homo sapiens
Identifier: Q9GZV1
Protein name: Ankyrin repeat domain-containing protein 2

Regulation collected from pathway and interaction resources:
AKT2 (RAC-beta serine/threonine-protein kinase) activates ANKRD2 [PhosphoSite, REACH, RLIMS-P, SIGNOR, Sparser, iPTMnet; PMID 21737686, 28615162, 24434510, 33419058]
AKT1 (RAC-alpha serine/threonine-protein kinase) acts on ANKRD2 [REACH, iPTMnet; PMID 21737686]
TTN (Titin) acts on ANKRD2 [HPRD, PhosphoPoint; PMID 14583192]
AR (Androgen receptor) regulates transcription of ANKRD2 [HTRIdb; PMID 20610535]
Phosphorylation at Ser99 by AKT2 [PhosphoSite, REACH, RLIMS-P, SIGNOR, Sparser; PMID 21737686, 24434510, 33419058]

Intercellular roles and location: intracellular